MNXR193569: reaction in the MetaNetX namespace

Reaction: UDP + beta-D-GlcNAc-(1->2)-alpha-L-Rha-(1->2)-alpha-L-Rha-(1->4)-alpha-D-Glc-(1->3)-alpha-D-GalNAc-PP-Und + H(+) = UDP-N-acetyl-alpha-D-glucosamine + alpha-L-Rha-(1->2)-alpha-L-Rha-(1->4)-alpha-D-Glc-(1->3)-alpha-D-GalNAc-PP-Und
Mass and charge balanced.
Compounds:
- UDP (MNXM1102128; chebi:58223), C9H11N2O12P2, charge -3, SMILES O=C1C=CN([C@@H]2O[C@H](COP(=O)([O-])OP(=O)([O-])[O-])[C@@H](O)[C@H]2O)C(=O)N1
- beta-D-GlcNAc-(1->2)-alpha-L-Rha-(1->2)-alpha-L-Rha-(1->4)-alpha-D-Glc-(1->3)-alpha-D-GalNAc-PP-Und (MNXM1132648; metacycM:CPD-23931), C89H146N2O30P2, charge -2, SMILES CC(=O)N[C@H]1[C@H](O[C@H]2[C@H](O[C@H]3[C@H](O[C@H]4[C@H](O)[C@@H](O)[C@@H](O[C@H]5[C@@H](O)[C@@H](CO)O[C@H](OP(=O)([O-])OP(=O)([O-])OC/C=C(/C)CC/C=C(/C)CC/C=C(/C)CC/C=C(/C)CC/C=C(/C)CC/C=C(/C)CC/C=C(/C)CC/C=C(/C)CC/C=C(\C)CC/C=C(\C)CCC=C(C)C)[C@@H]5NC(C)=O)O[C@@H]4CO)O[C@@H](C)[C@H](O)[C@H]3O)O[C@@H](C)[C@H](O)[C@H]2O)O[C@H](CO)[C@@H](O)[C@@H]1O
- H(+) (MNXM1; mnx:PROTON), H, charge 1, SMILES [H+]
- UDP-N-acetyl-alpha-D-glucosamine (MNXM1104529; chebi:57705), C17H25N3O17P2, charge -2, SMILES CC(=O)N[C@H]1[C@@H](OP(=O)([O-])OP(=O)([O-])OC[C@H]2O[C@@H](N3C=CC(=O)NC3=O)[C@H](O)[C@@H]2O)O[C@H](CO)[C@@H](O)[C@@H]1O
- alpha-L-Rha-(1->2)-alpha-L-Rha-(1->4)-alpha-D-Glc-(1->3)-alpha-D-GalNAc-PP-Und (MNXM1132647; metacycM:CPD-23930), C81H133NO25P2, charge -2, SMILES CC(=O)N[C@H]1[C@@H](OP(=O)([O-])OP(=O)([O-])OC/C=C(/C)CC/C=C(/C)CC/C=C(/C)CC/C=C(/C)CC/C=C(/C)CC/C=C(/C)CC/C=C(/C)CC/C=C(/C)CC/C=C(\C)CC/C=C(\C)CCC=C(C)C)O[C@H](CO)[C@H](O)[C@@H]1O[C@H]1O[C@H](CO)[C@@H](O[C@@H]2O[C@@H](C)[C@H](O)[C@@H](O)[C@H]2O[C@@H]2O[C@@H](C)[C@H](O)[C@@H](O)[C@H]2O)[C@H](O)[C@H]1O
EC numbers: 2.4.1

The same reaction in each source database:
- MetaCyc RXN-21963: UDP-N-acetyl-alpha-D-glucosamine + alpha-L-Rha-(1->2)-alpha-L-Rha-(1->4)-alpha-D-Glc-(1->3)-alpha-D-GalNAc-PP-Und => UDP + beta-D-GlcNAc-(1->2)-alpha-L-Rha-(1->2)-alpha-L-Rha-(1->4)-alpha-D-Glc-(1->3)-alpha-D-GalNAc-PP-Und + H+
